Protein pupylation in Mycobacterium bovis (strain BCG / Pasteur 1173P2)

Class: Protein modification

Member: Pup--protein ligase, gene pafA (BCG_2117c), UniProt A1KKE3, EC 6.3.1.19
  ATP + [prokaryotic ubiquitin-like protein]-L-glutamate + [protein]-L-lysine = ADP + phosphate + N(6)-([prokaryotic ubiquitin-like protein]-gamma-L-glutamyl)-[protein]-L-lysine.
  Function: Catalyzes the covalent attachment of the prokaryotic ubiquitin-like protein modifier Pup to the proteasomal substrate proteins, thereby targeting them for proteasomal degradation. This tagging system is termed pupylation. The ligation reaction involves the side-chain carboxylate of the C-terminal glutamate of Pup and the side-chain amino group of a substrate lysine.
  Evidence for the pathway: by sequence model
